MNXR134269: D-galactosyl-N-acylsphingosine galactohydrolase

Reaction: Ceramide + D-galactose = a cerebroside + H2O
Not balanced or not checked.
Compounds:
- Ceramide (MNXM1105911; seedM:cpd00167), C19H36NO3*, charge 0, SMILES [*]C(=O)N[C@@H](CO)[C@H](O)/C=C/CCCCCCCCCCCCC
- D-galactose (MNXM1108176; chebi:4139), C6H12O6, charge 0, SMILES OC[C@H]1OC(O)[C@H](O)[C@@H](O)[C@H]1O
- a cerebroside (MNXM96917; metacycM:Cerebrosides), C10H17NO8*2, charge 0, SMILES [*]C(=O)N[C@@H](CO[C@@H]1O[C@H](CO)C(O)[C@H](O)[C@H]1O)[C@@H]([*])O
- H2O (WATER; mnx:WATER), H2O, charge 0, SMILES [H]O[H]
EC numbers: 3.2.1.46 (galactosylceramidase); 3.2.1.62 (glycosylceramidase)

The same reaction in each source database:
- ModelSEED rxn01091 (D-galactosyl-N-acylsphingosine galactohydrolase; D-Galactosyl-N-acylsphingosine galactohydrolase; R03617): H2O + Cerebroside = Galactose + Ceramide
